# Mitochondrial pyruvate dehydrogenase complex, Pdha1 variant
Organism: Drosophila melanogaster
Complex Portal accession: CPX-26683

The pyruvate dehydrogenase complex (PDC) catalyzes the overall conversion of pyruvate to acetyl-CoA and CO(2). The eukaryotic Pyruvate Dehydrogenase Complex (PDC) is a multi-enzyme complex organized around a dodecahedral core formed by the dihydrolipoyl transacetylase (E2) component. To this core, multiple copies of the thiamin diphosphate-dependent pyruvate dehydrogenase (E1) component, the FAD-containing dihydrolipoamide dehydrogenase (E3) component, and one to two copies each of pyruvate dehydrogenase kinase (PDK) and pyruvate dehydrogenase phosphatase (PDP, which comprises a catalytic and regulatory subunit) are tethered via non-covalent interactions. The PDC functions in the mitochondrial matrix to catalyze the oxidative decarboxylation of pyruvate to produce acetyl-CoA and NADH and as such is the gate-keeper enzyme that links glycolysis to the Krebs cycle and lipogenic pathways.

Gene Ontology: pyruvate dehydrogenase complex (GO:0045254); pyruvate decarboxylation to acetyl-CoA (GO:0006086); dihydrolipoyllysine-residue acetyltransferase activity (GO:0004742); pyruvate dehydrogenase (acetyl-transferring) activity (GO:0004739); dihydrolipoyl dehydrogenase (NADH) activity (GO:0004148); mitochondrion (GO:0005739)

Components:
FAD(3-) (CHEBI:57692)
thiamine(1+) diphosphate(3-) (CHEBI:58937)
(R)-lipoate (CHEBI:83088)
Pdk ([Pyruvate dehydrogenase (acetyl-transferring)] kinase, mitochondrial, UniProt P91622)
Pdhb (Pyruvate dehydrogenase E1 component subunit beta, mitochondrial, UniProt Q7K5K3)
Pdha (UniProt Q7KVX1)
muc (UniProt Q9VM14)
CG7430 (UniProt Q9VVL7)
Pdp (UniProt Q9W3Q1)
CG3626 (UniProt Q9W4K8)

EC: 1.8.1.4, 1.2.4.1, 2.7.11.2
Rhea reactions: RHEA:15045, RHEA:19189, RHEA:23052
Evidence: biological system reconstruction evidence based on inference from background scientific knowledge used in manual assertion (ECO:0005547)
References: PMID 38741935